tetrahydrophthalamic acid
Homo sapiens, Comparative Toxicogenomics Database, MeSH C014844

Interactions in context:
- tetrahydrophthalamic acid analog inhibits the reaction [SLC10A1 protein results in increased transport of Taurocholic Acid] (PMID 22641618)
